HEM1 (SGD:S000002640)
Organism: Saccharomyces cerevisiae S288C
Type: Gene Ontology causal activity model

Annotated activities:
- HEM1 has 5-aminolevulinate synthase activity [mutant phenotype: PMID 7035824]
- HEM1 acts in positive regulation of organelle assembly [mutant phenotype: PMID 32075909]
- HEM1 acts in heme biosynthetic process [mutant phenotype: PMID 323256]
Other statements:
- HEM1 (located in mitochondrial matrix) [direct assay: PMID 3023841]
- HEM1 (located in mitochondrion) [high throughput direct assay: PMID 24769239]